Reaction: N-acyl-L-homoserine-lactone lactonohydrolase
KEGG reaction R08970

Equation
N-Acyl-L-homoserine lactone + H2O <=> N-Acyl-L-homoserine

Compounds
  H2O (C00001, H2O)
  N-Acyl-L-homoserine lactone (C18049, C5H6NO3R)
  N-Acyl-L-homoserine (C18061)

Substrate-product pairs
  N-Acyl-L-homoserine lactone / N-Acyl-L-homoserine (RC00713)

Enzymes
  quorum-quenching N-acyl-homoserine lactonase (EC 3.1.1.81)

Orthologs
  N-acyl homoserine lactone hydrolase (ahlD, aiiA, K13075)

Cross-references
  RHEA: 22579
